iAM_Pf480: Heme Biosynthesis
Organism: Plasmodium falciparum 3D7
3 reactions and 1 gene.
The model file names no subsystems; reactions are grouped by the subsystem or pathway that their identifiers have in BiGG, VMH, KEGG or MetaCyc, so a group may be only a fragment of its pathway.

1. 5 Aminolevulinate mitochondrial transport
   5-Amino-4-oxopentanoate [cytosol] <=> 5-Amino-4-oxopentanoate [mitochondria]

2. Ferrochelatase  mitochondrial, EC 4.99.1.1
   Fe2+ + Protoporphyrin => 2 H+ + Protoheme  (mitochondria)
   Genes: FC [PF3D7_1364900]

3. Protoporphyrinogen IX mitochondrial transport
   Protoporphyrinogen IX [cytosol] <=> Protoporphyrinogen IX [mitochondria]